Pathway figure: Signalling routes emanating from the epidermal growth factor receptor (EGFR)
Paper: PMC1679905
Candidate Homo sapiens genes, from OCR of the figure and alias matching: EGF, SHE, GRB2, EGFR
